Published model iSS724: ROS Detoxification
Organism: an organism that the file does not name
2 reactions.
The model file names no subsystems; reactions are grouped by the subsystem or pathway that their identifiers have in BiGG, VMH, KEGG or MetaCyc, so a group may be only a fragment of its pathway.

1. Catalase (CAT), EC 1.11.1.21, 1.11.1.6
   2 HAN + 2 O2 ⇌ Cinnavalininate + 2 H2O2  (cytoplasm)

2. CCP, EC 1.11.1.5
   CDPCHO + CER3 → SM  (cytoplasm)